TMEM278
Organism: Homo sapiens
Identifier: A6NKF7
Protein name: Transmembrane protein 278

Regulation collected from pathway and interaction resources:
1. ESR2 (Estrogen receptor beta) regulates transcription of TMEM278 [PAZAR; PMID 21235772]

Intercellular roles and location: transmembrane